MNXR194882: reaction in the MetaNetX namespace

Reaction: GTP (MNXM1103553) + O-Phosphocholine-Rab1b-mantdGDP (MNXM1137252) = O-Phosphocholine-Rab1b-GTP (MNXM1137249) + mantdGDP (MNXM1137250)
Not balanced or not checked.

The same reaction in each source database:
- SABIO-RK 15440: GTP + O-Phosphocholine-Rab1b-mantdGDP = O-Phosphocholine-Rab1b-GTP + mantdGDP
